Organism: Methylobacterium nodulans (strain LMG 21967 / CNCM I-2342 / ORS 2060)

Member: Lipoprotein signal peptidase, gene lspA (Mnod_0392), UniProt B8IB41, EC 3.4.23.36
  Release of signal peptides from bacterial membrane prolipoproteins. Hydrolyzes -Xaa-Yaa-Zaa-|-(S,diacylglyceryl)Cys-, in which Xaa is hydrophobic (preferably Leu), and Yaa (Ala or Ser) and Zaa (Gly or Ala) have small, neutral side chains.
  Location: Cell inner membrane; Multi-pass membrane protein
  Evidence for the pathway: by sequence model

Pathway: lipoprotein biosynthesis (signal peptide cleavage) (protein modification) in Methylobacterium nodulans (strain LMG 21967 / CNCM I-2342 / ORS 2060).
